Ortholog: potassium large conductance calcium-activated channel subfamily M beta member 4
KEGG ortholog K04941
Symbol: KCNMB4

Pathways:
* cGMP-PKG signaling pathway (map04022)
* Vascular smooth muscle contraction (map04270)
* Insulin secretion (map04911)

Functional classification:
* KEGG Orthology (KO) > Brite Hierarchies > Protein families: signaling and cellular processes > Ion channels
* Ion channels > Voltage-gated cation channels > Potassium channel, calcium- and sodium-activated (KCa/KNa)

Genes in model organisms:
* Homo sapiens (human): KCNMB4
* Mus musculus (house mouse): Kcnmb4
* Rattus norvegicus (rat): Kcnmb4

Cross-references:
* GO: 0015269
* TC: 8.A.14.1.1

References:
* Brenner R et al. Cloning and functional characterization of novel large conductance calcium-activated potassium channel beta subunits, hKCNMB3 and hKCNMB4. J Biol Chem 275:6453-61 (2000) doi:10.1074/jbc.275.9.6453
